StarD7 in various cellular events in JEG-3 cells
The Lipid Transfer Protein StarD7: Structure, Function, and Regulation. Jésica Flores-Martin, et al. Int J Mol Sci. 2013 Mar;14(3):6170-6186. PMC3634439, F3

The role of StarD7 in various cellular events in JEG-3 cells. StarD7 knockdown causes a reduction in ABCG2 and phospholipid synthesis, decreased cell migration and proliferation, and increased βhCG and syncytin-1 transcription []. High StarD7 levels have been found in several types of cancers (). StarD7 is induced by the Wnt/β-catenin pathway [].

Candidate Homo sapiens genes, from OCR of the figure and alias matching: ABCG2, PC, STARD7, CTNNB1
